Organism: Staphylococcaceae
Source: RegPrecise 3
Regulator type: Transcription factor
Regulation mode: repressor
Genomes: Staphylococcus aureus subsp. aureus N315 (50 genes); Staphylococcus epidermidis ATCC 12228 (20 genes); Staphylococcus haemolyticus JCSC1435 (28 genes); Staphylococcus saprophyticus subsp. saprophyticus ATCC 15305 (25 genes); Staphylococcus carnosus subsp. carnosus TM300 (28 genes); Macrococcus caseolyticus JCSC5402 (14 genes); Staphylococcus capitis SK14 (32 genes)
Most common sites: AATGATAATTATTATCAAT, ATTGATAATAATTATCATT, ATTGATAATCATTTTCAAT, AATGATAATGATTATCATT, ATTGATAACCATTCTCAAT, ATTGATAATCGTTATCAAT

Regulated gene orthologs, most conserved first:
- fhuA (ferrichrome transport ATP-binding protein FhuA): 7 of 7 genomes (SA0602, SE0421, SH2247, SSP2073, Sca_0295, MCCL_0166, STACA0001_0381)
- arlR (response regulator ArlR): 7 of 7 genomes (SA1248, SE1100, SH1490, SSP1323, Sca_1060, MCCL_1066, STACA0001_1664)
- arlS (signal transduction histidine kinase ArlS): 7 of 7 genomes (SA1246, SE1099, SH1491, SSP1324, Sca_1059, MCCL_1065, STACA0001_1663)
- iucB (putative aerobactin biosynthesis protein, IucA/IucC family): 6 of 7 genomes (SA1983, SE1772, SH0859, SSP0705, Sca_1684, STACA0001_1296)
- fhuD2 (ferric hydroxamate binding protein of ABC transporter): 6 of 7 genomes (SA2079, SH0768, SSP0623, Sca_1778, MCCL_0133, STACA0001_1209)
- fhuB (ferrichrome transport permease FhuB): 6 of 7 genomes (SA0603, SH2246, SSP2072, Sca_0296, MCCL_0167, STACA0001_0380)
- fhuG (ferrichrome transport permease FhuG): 6 of 7 genomes (SA0604, SH2245, SSP2071, Sca_0297, MCCL_0168, STACA0001_0379)
- citB (aconitate hydratase): 6 of 7 genomes (SA1184, SE1032, SH1558, SSP1408, Sca_0991, STACA0001_1597)
- yfmC (iron(III) dicitrate ABC transporter binding protein): 6 of 7 genomes (SA1979, SE1768, SH0863, SSP0709, Sca_1680, STACA0001_1300)
- yfmD (iron(III) dicitrate ABC transporter permease component): 6 of 7 genomes (SA1978, SE1767, SH0864, SSP0710, Sca_1679, STACA0001_1301)
- yfmE (iron(III) dicitrate ABC transporter permease component): 6 of 7 genomes (SA1977, SE1766, SH0865, SSP0711, Sca_1678, STACA0001_1302)
- trxB (ferredoxin--NADP reductase): 6 of 7 genomes (SA2162, SH0681, SSP0530, Sca_1872, MCCL_0165, STACA0001_1105)
- sstA (putative siderophore ABC transporter permease): 6 of 7 genomes (SA0688, SE0515, SH2160, SSP1984, Sca_0381, MCCL_1838)
- sstB (putative siderophore ABC transporter permease): 6 of 7 genomes (SA0689, SE0516, SH2159, SSP1983, Sca_0382, MCCL_1837)
- sstC (putative siderophore ABC transporter ATP-binding protein): 6 of 7 genomes (SA0690, SE0517, SH2158, SSP1982, Sca_0383, MCCL_1836)
- sstD (putative siderophore ABC transporter): 6 of 7 genomes (SA0691, SE0518, SH2157, SSP1981, Sca_0384, MCCL_1835)
- SA1982 (putative permease of the major facilitator superfamily): 6 of 7 genomes (SA1982, SE1771, SH0860, SSP0706, Sca_1683, STACA0001_1297)
- iucC (putative aerobactin biosynthesis protein, IucA/IucC family): 6 of 7 genomes (SA1981, SE1770, SH0861, SSP0707, Sca_1682, STACA0001_1298)
- SA1980 (putative amino acid racemase): 6 of 7 genomes (SA1980, SE1769, SH0862, SSP0708, Sca_1681, STACA0001_1299)
- SA0757 (putative NAD(P)H nitroreductase): 6 of 7 genomes (SA0757, SE0593, SSP1872, Sca_0449, MCCL_0533, STACA0001_0225)
- feoA (putative ferrous iron transport protein A): 5 of 7 genomes (SA2338, SE2115, SSP2435, Sca_2028, STACA0001_0945)
- feoB (ferrous iron transport protein B): 5 of 7 genomes (SA2337, SE2114, Sca_2029, MCCL_1625, STACA0001_0946)
- ftnA (ferritin): 4 of 7 genomes (SA1709, SE1578, SH1060, STACA0001_1946)
- efeO (Ferrous iron transport periplasmic protein EfeO): 4 of 7 genomes (SA0331, SH0684, Sca_2215, STACA0001_1108)
- efeB (Ferrous iron transport peroxidase EfeB): 4 of 7 genomes (SA0332, SH0685, Sca_2214, STACA0001_1109)
- efeU (Ferrous iron transport permease EfeU): 4 of 7 genomes (SA0333, SH0686, Sca_2213, STACA0001_1110)
- tatA (putative sec-independant protein translocase): 4 of 7 genomes (SA0335, SH0688, Sca_2211a, STACA0001_1113)
- tatC (putative sec-independant protein translocase): 4 of 7 genomes (SA0334, SH0687, Sca_2212, STACA0001_1112)
- isdG (heme-degrading monooxygenase IsdG (Iron-regulatedsurface determinant isdG) (Iron-responsive surface determinant isdG)(Heme oxygenase)): 3 of 7 genomes (SA0983, Sca_0030, STACA0001_2147)
- isdC (iron-regulated surface determinant protein C (Staphylococcaliron-regulated protein D)): 2 of 7 genomes (SA0978, STACA0001_2141)
- isdE (periplasmic binding protein): 2 of 7 genomes (SA0980, STACA0001_2143)
- isdF (iron/heme permease): 2 of 7 genomes (SA0981, STACA0001_2144)
- srtB (sortase, SrtB family): 2 of 7 genomes (SA0982, STACA0001_2146)
- isdA (iron Transport-associated domain family): 2 of 7 genomes (SA0977, STACA0001_2142)
- sstD2 (putative siderophore ABC transporter): 2 of 7 genomes (SH1529, SSP1368)
- isdH (cell surface receptor IsdH for hemoglobin-haptoglobin complexes): 1 of 7 genomes (SA1552)
- isdB (cell surface receptor IsdB for hemoglobin-haptoglobin complexes): 1 of 7 genomes (SA0976)
- isdD (hypothetical protein): 1 of 7 genomes (SA0979)
- sirA (siderophore staphylobactin ABC transporter, substrate-binding protein SirA): 1 of 7 genomes (SA0111)
- sirB (siderophore staphylobactin ABC transporter, permease protein SirB): 1 of 7 genomes (SA0110)
- sirC (siderophore staphylobactin ABC transporter, permease protein SirC): 1 of 7 genomes (SA0109)
- sbnA (Siderophore staphylobactin biosynthesis protein SbnA): 1 of 7 genomes (SA0112)
- sbnB (Siderophore staphylobactin biosynthesis protein SbnB): 1 of 7 genomes (SA0113)
- sbnC (Siderophore staphylobactin biosynthesis protein SbnC): 1 of 7 genomes (SA0114)
- sbnD (Siderophore staphylobactin biosynthesis protein SbnD): 1 of 7 genomes (SA0115)
- sbnE (Siderophore staphylobactin biosynthesis protein SbnE): 1 of 7 genomes (SA0116)
- sbnF (Siderophore staphylobactin biosynthesis protein SbnF): 1 of 7 genomes (SA0117)
- sbnG (Siderophore staphylobactin biosynthesis protein SbnG): 1 of 7 genomes (SA0118)
- sbnH (Siderophore staphylobactin biosynthesis protein SbnH): 1 of 7 genomes (SA0119)
- sbnI (Siderophore staphylobactin biosynthesis protein SbnI): 1 of 7 genomes (SA0120)
- sstD3 (putative siderophore ABC transporter): 1 of 7 genomes (SH2155)
- fhuD5 (ferric hydroxamate binding protein of ABC transporter): 1 of 7 genomes (SSP0422)
- fhuD4 (ferric hydroxamate binding protein of ABC transporter): 1 of 7 genomes (SSP0529)
- fhuD3 (ferric hydroxamate binding protein of ABC transporter): 1 of 7 genomes (SSP1382)

Regulog: Fur - Staphylococcaceae
Biological process: Iron homeostasis
Effector: Iron ion, (Fe2+)
Regulator family: FUR
